Expression of auxin transport and signaling genes in wild-type (WT) and CKX-4 tubers after GA3-mediated tuber sprouting
Reactivation of Meristem Activity and Sprout Growth in Potato Tubers Require Both Cytokinin and Gibberellin. Anja Hartmann, et al. Plant Physiol. 2011 Feb;155(2):776-796. PMC3032466, Figure 13

Expression of auxin transport and signaling genes in wild-type (WT) and CKX-4 tubers after GA3-mediated tuber sprouting. An overview of auxin transport proteins is shown on the left, and the auxin signaling pathway is shown on the right as derived from Arabidopsis (; ). Expression data of differentially expressed ESTs representing genes of auxin transport and signaling are shown in the gray panel. Color bars as displayed by the MapMan tool were copied to and aligned in Microsoft PowerPoint. The color scale above the panel indicates transcript levels, with red representing an increase and blue representing a decrease in transcript levels. The colors saturate at 4-fold change. Details on the assignment of individual POCI identifiers to genes shown are listed in Supplemental Table S3. Auxin transport: IAA is the most abundantly occurring auxin in nature. It can enter the cell in its protonated form either by diffusion through the plasma membrane or facilitated by AUX1 permeases. Inside the cell, IAAH is deprotonated and trapped due to the change in pH. Auxin efflux is performed by two types of transporters, PGP1/PGP19 ATP-binding cassette transporters and PIN proteins. PGP1/PGP19 usually has a nonpolar localization, whereas PIN proteins show a polar localization that determines the orientation of the auxin flow within the cell. Auxin signaling, without IAA: ARF transcription factors bind to auxin-responsive elements (AREs) in the promoters of auxin-responsive genes and interact with Aux/IAA proteins, which in turn recruit the transcriptional corepressor TPL to prevent gene expression. When accumulating in the nucleus, IAA binds to Aux/IAA proteins and the TIR1 subunit of the SCFTIR1 complex, targeting Aux/IAA for degradation via the 26S proteasome and releasing ARF transcription factors from inhibition. The activity of the SCRTIR1 complex can be regulated by the addition and removal of ubiquitin-like protein RUB1 through the action of conjugating (AXR1, RCE1, and ECR1) and deconjugating (CSN) enzymes. ARFs released from inhibition act as monomers or dimers to promote the expression of auxin-responsive genes (e.g. those coding for SAUR and GH3 proteins). AUX1, Auxin 1; AXR1, auxin-resistant 1; CSN, COP9 signalosome; ECR1, E1 C-terminal-related 1; PGP, P-glycoprotein; PIN, PIN-formed; PM, plasma membrane; RBX, RING box protein; RCE1, RUB1-conjugating enzyme; RUB1, related to ubiquitin; SCF complex, SKP1-cullin-F-box complex; SKP1, S-phase kinase-associated protein 1; TIR1, transport inhibitor response 1; TPL, topless; Ub, ubiquitin.

Possible Homo sapiens genes, matched automatically to the figure's text: CD44, RCE1, ARF5, CDKN2A, ARF4, SKP1, ARF6, WDTC1, PIN1, DYNLL1
